conserved hypothetical protein (PA1442); also called fliL

Organism: Pseudomonas aeruginosa PAO1
Location: Cytoplasmic Membrane
General function: bacterial-type flagellum-dependent cell motility, chemotaxis

Gene Ontology
Component: bacterial-type flagellum basal body
Process: bacterial-type flagellum-dependent cell motility; chemotaxis